Organism: Chlorobaculum tepidum (strain ATCC 49652 / DSM 12025 / NBRC 103806 / TLS) (Chlorobium tepidum)

Member: Carotenoid phi-ring synthase, gene crtU (CT0323), UniProt Q8KFK3, EC 1.3.99.39
  a carotenoid beta-end derivative + 2 A = a carotenoid phi-end derivative + 2 AH2 [RHEA:22524] PMID:15292122
  Cofactors: FAD, [2Fe-2S] cluster
  Function: Involved in the biosynthesis of chlorobactene, a carotenoid with aromatic end group (PubMed:15292122). Catalyzes the introduction of two additional double bonds into the ionone ring of gamma-carotene to produce chlorobactene. The reaction includes an intramolecular methyl transfer from position C1 to position C2 of the ring (Probable).
  Evidence for the pathway: experimental (PMID:15292122)

Pathway: Carotenoid biosynthesis in Chlorobaculum tepidum (strain ATCC 49652 / DSM 12025 / NBRC 103806 / TLS) (Chlorobium tepidum).
